Kinetic measurements of one enzymatic reaction
Homo sapiens: aldehyde dehydrogenase (NAD+) (EC 1.2.1.3).
  - forward direction; rate law Michaelis-Menten; pH 7.4, 25 °C; concentration(NAD+) 0.0023 M, concentration(unknown compound) 1.5e-08 to 4.1e-08 M, concentration(Geranial) 0 to 1.4e-07 M, Vmax/Km(Geranial) 1.51e+04 l g^-1 s^-1, Vmax 0.001057 ± 0.0001517 mol s^-1 g^-1, Km(Geranial) 7e-08 ± 2e-08 M
Homo sapiens: aldehyde dehydrogenase (NAD+) (EC 1.2.1.3), ALDH2 (P05091). Source: Mechanism of inhibition of aldehyde dehydrogenase by citral, a retinoid antagonist (PMID 10411631).
  - forward direction; tissue liver; rate law Hill Cooperativity; pH 7.4, 25 °C; concentration(Geranial) 0 to 1e-07 M, concentration(unknown compound) 1.7e-08 to 3.5e-07 M, S_half(Geranial) 1.4e-07 M, concentration(NAD+) 0.0023 M, Hill coefficient(Geranial) 2.1 to 2.5, Vmax 0.0002133 ± 1.333e-05 mol s^-1 g^-1

Reaction: NAD+ + H2O + Geranial <-> NADH + H+ + (2E)-3,7-Dimethylocta-2,6-dienoic acid (SABIO-RK)